Activation, 5HT2c
Key event 9, AOP-Wiki

Level of organisation: Molecular
Cell type: neuron
Component: process signaling (GO:0023052), object 5-hydroxytryptamine receptor 2C (PR:000001168), action increased
Downstream events: N/A, Unknown

Part of:
- Kidney toxicity induced by activation of 5HT2C (AOP 33, as molecular initiating event)